# AMIGO1
Organism: Homo sapiens
Protein name: Amphoterin-induced protein 1

Ligands in cell-cell communication lists:
AMIGO2 (Amphoterin-induced protein 2): listed by NicheNet v1; predicted